KXD1 (SGD:S000003047)
Organism: Saccharomyces cerevisiae S288C
Type: Gene Ontology causal activity model

Annotated activities:
- KXD1 acts in regulation of protein localization [mutant phenotype: PMID 23547030]
- KXD1 acts in endosome organization [mutant phenotype: PMID 23547030]
- KXD1 has no recorded molecular function [no data found: GO_REF:0000015]
Other statements:
- KXD1 (located in endosome) [high throughput direct assay: PMID 14562095]
- KXD1 (part of BLOC-1 complex) [direct assay: PMID 23547030]